# CARD11
Organism: Homo sapiens
Identifier: Q9BXL7
Protein name: Caspase recruitment domain-containing protein 11

Regulation collected from pathway and interaction resources:
BCL10 (B-cell lymphoma/leukemia 10) acts on CARD11 [BioGRID, HINT, HPRD, InnateDB, IntAct, Lit-BM-17, NetPath, Reactome, SPIKE, TCRcuration, Wang; PMID 19815501, 11278692, 11356195, 12154360, 17948050, 19118383, 19444310, 21157432, 22528498, 24074955, 18625728, 18806265, 21513986, 23690623, 25548215, 27777308, 15122200, 16186825, 15699074, 11090634, 14695475, 15125833, 15520247, 16356855, 16356856, 17428801, 17468049, 23109003, 24243840, 29145629]
PRKCQ (Protein kinase C theta type) activates (majority of sources) or inhibits CARD11 [HINT, HPRD, KEGG, PhosphoPoint, PhosphoSite, REACH, SIGNOR, SPIKE, TCRcuration, Wang, iPTMnet; PMID 14673152, 16356855, 19706536, 22528498, 16356856, 26884335, 21157432, 23474202, 35230873, 19118383, 15125833, 15520247, 23109003]
AKT1 (RAC-alpha serine/threonine-protein kinase) activates CARD11 [PhosphoSite, SIGNOR; PMID 24548923, 25245034]
CSNK1A1 (Casein kinase I isoform alpha) inhibits CARD11 [PhosphoSite, SPIKE, iPTMnet; PMID 19118383, 26551667]
MAP3K7 (Mitogen-activated protein kinase kinase kinase 7) acts on CARD11 [HPRD, NetPath, PhosphoPoint, SPIKE, Wang; PMID 16301747, 16186825]
MAP4K1 (Mitogen-activated protein kinase kinase kinase kinase 1) activates CARD11 [NetPath, PhosphoSite, REACH, SIGNOR, SPIKE, iPTMnet; PMID 19706536, 33603723]
PDPK1 (3-phosphoinositide-dependent protein kinase 1) activates CARD11 [HINT, HPRD, Lit-BM-17, PhosphoPoint, SIGNOR, Wang; PMID 15802604, 21900206]
CAMK2A (Calcium/calmodulin-dependent protein kinase type II subunit alpha) acts on CARD11 [PhosphoSite, iPTMnet; PMID 16809782]
PPP2CA (Serine/threonine-protein phosphatase 2A catalytic subunit alpha isoform) inhibits CARD11 [DEPOD, SIGNOR; PMID 21157432]
PPP2CB (Serine/threonine-protein phosphatase 2A catalytic subunit beta isoform) inhibits CARD11 [DEPOD, SIGNOR; PMID 21157432]
PRKCB (Protein kinase C beta type) activates CARD11 [HPRD, KEGG, NetPath, PhosphoPoint, Reactome, SPIKE, Wang, iPTMnet; PMID 16356855]
STUB1 (E3 ubiquitin-protein ligase CHIP) activates CARD11 [SIGNOR; PMID 23322406]
ZAP70 (Tyrosine-protein kinase ZAP-70) acts on CARD11 [HPRD, NetPath, PhosphoPoint; PMID 12154360]
Signalling regulators without a cited paper, each activates CARD11: PRKCA, PRKCE, PRKCZ [Wang]
AR (Androgen receptor) regulates transcription of CARD11 [HTRIdb; PMID 20610535]
hsa-miR-181a-5p targets the mRNA of CARD11 [miRTarBase; PMID 31662757]
hsa-miR-539-5p targets the mRNA of CARD11 [miRTarBase; PMID 26206083]
Phosphorylation at Ser116 by CAMK2A [PhosphoSite]
Phosphorylation at Ser556 by MAP4K1 [PhosphoSite, REACH, SIGNOR; PMID 33603723, 19706536]
Phosphorylation at Ser558 by MAP4K1 [PhosphoSite, SIGNOR; PMID 19706536]; AKT1 [PhosphoSite, SIGNOR; PMID 24548923]
Phosphorylation at Ser559 by MAP4K1 [SIGNOR; PMID 19706536]; PRKCQ [PhosphoSite]
Phosphorylation at Ser615 by CSNK1A1 [PhosphoSite]
Dephosphorylation at Ser644 by PPP2CB [DEPOD, SIGNOR; PMID 21157432]; PPP2CA [DEPOD, SIGNOR; PMID 21157432]
Phosphorylation at Ser644 by PRKCQ [REACH, SIGNOR; PMID 21157432, 23474202]; PPP2CB [SIGNOR; PMID 21157432]; AKT1 [PhosphoSite, SIGNOR; PMID 24548923]; PPP2CA [SIGNOR; PMID 21157432]
Phosphorylation at Ser652 by AKT1 [PhosphoSite, SIGNOR; PMID 24548923]
Phosphorylation at Ser893 by PRKCQ [SIGNOR; PMID 35230873]
Binding partners, no direction known: CARD11 [HINT, NetPath; PMID 24224005, 12154360, 15122200, 16186825, 16301747]; TRAF6 [InnateDB, Wang; PMID 18625728]

Intercellular roles and location: adhesion, cell adhesion, intracellular, plasma membrane
NetPath pathways: B cell receptor (BCR); T Cell Receptor (TCR)
SignaLink pathways: B-cell receptor; T-cell receptor